FACT-NEK9 complex

Organism: Homo sapiens

Subunits:
Serine/threonine-protein kinase Nek9 (NEK9, UniProt Q8TD19), EC 2.7.11.1. Pleiotropic regulator of mitotic progression, participating in the control of spindle dynamics and chromosome separation. Phosphorylates different histones, myelin basic protein, beta-casein, and BICD2. Phosphorylates histone H3 on serine and threonine residues and beta-casein on serine residues. Important for G1/S transition and S phase progression
FACT complex subunit SSRP1 (SSRP1, UniProt Q08945). Component of the FACT complex, a general chromatin factor that acts to reorganize nucleosomes. The FACT complex is involved in multiple processes that require DNA as a template such as mRNA elongation, DNA replication and DNA repair. During transcription elongation the FACT complex acts as a histone chaperone that both destabilizes and restores nucleosomal structure. It facilitates the passage of RNA polymerase II and transcription by promoting the dissociation of one histone H2A-H2B dimer from the nucleosome, then subsequently promotes the reestablishment of the nucleosome following the passage of RNA polymerase II. The FACT complex is probably also involved in phosphorylation of 'Ser-392' of p53/TP53 via its association with CK2 (casein kinase II). Binds specifically to double-stranded DNA and at low levels to DNA modified by the antitumor agent cisplatin. May potentiate cisplatin-induced cell death by blocking replication and repair of modified DNA. Also acts as a transcriptional coactivator for p63/TP63.
FACT complex subunit SPT16 (SUPT16H, UniProt Q9Y5B9). Component of the FACT complex, a general chromatin factor that acts to reorganize nucleosomes. The FACT complex is involved in multiple processes that require DNA as a template such as mRNA elongation, DNA replication and DNA repair. During transcription elongation the FACT complex acts as a histone chaperone that both destabilizes and restores nucleosomal structure. It facilitates the passage of RNA polymerase II and transcription by promoting the dissociation of one histone H2A-H2B dimer from the nucleosome, then subsequently promotes the reestablishment of the nucleosome following the passage of RNA polymerase II. The FACT complex is probably also involved in phosphorylation of 'Ser-392' of p53/TP53 via its association with CK2 (casein kinase II).